SynGO synapse annotation of Rpl29
GO-CAM causal activity model. Organism: Mus musculus.
Rationale: 18/5/2018 Pim rule: NAS_CPLX_1 rationale: Ribosomes are present in the axonal compartment (Fig.1, RL22 used as marker protein using the RiboTag mouse line; electron and fluorescence microscopy) and protein translation is shown to occur in this compartment (PMID:27321671). RL29 is a generally accepted constituent of the ribosome. No functions of RL29 are known independent from the ribosomal complex. Inference to term "translation (GO:0006412)" occurs_in "presynapse (GO:0098793)" is trivial. C_ref CC: SynGO ID #1681 ("presynaptic ribosome") P_inf CC: SynGO ID #604 P_inf CC additional: - Bayes et al.(2012), PMID:23071613, TableS1, prep:psd - Distler et al.(2014), PMID:25211037, Table S1, prep:synapse Complex membership: RL29 protein is a fixed member of the 60S ribosomal subunit complex. - Shown in crystal structure (PMID:28138070, see Fig.1, name: eL29) - GO annotations to "structural constituent of ribosome (GO:0003735)" (ISO and IEA). Experimental description: Briefly adult mouse brains (2-16 months, 20 animals, 10 g wet weight) were homogenized ... p. 915

Annotated activities:
1. activity of Rpl29 [PMID 16452087]
   part of: translation at presynapse [PMID 16452087]

Gene products: Rpl29